Text mining of the figure suggests these Homo sapiens genes: CGAS, MAVS, NOD2, NOD1, TLR4, TLR3, TLR7, TLR9, TLR8, TRAF3, MYD88, TBK1, TRAF6

Caption: Regulation of the host type I interferon signaling pathway by bacteria. Bacterial DNA/RNA can be recognized by nucleic acid sensors, including cGAS, RIG-I, MDA-5, and TLR3, 7, and 9. Additionally, bacterial components and products can activate type I interferon responses through STING, TLR4, NOD1, and NOD2
Paper: For Better or Worse: Type I Interferon Responses in Bacterial Infection. Aihong Xia, et al. Pathogens. 2025 Mar;14(3). PMC11945191, F1
Pathway figure: The host type I interferon signaling pathway by bacteria
